Enzyme class EC 4.3.-.-: Lyases > Carbon-nitrogen lyases

Members:

- EC 4.3.1.-: Ammonia-lyases
- EC 4.3.2.-: Lyases acting on amides, amidines, etc
- EC 4.3.3.-: Amine-lyases
- EC 4.3.99.-: Other carbon-nitrogen lyases
